Candidate Homo sapiens genes, from OCR of the figure and alias matching: ELN, PDIA3, YBX1, NXF1, TXNDC5, ENO1, SUMO3, ARAF, FGF1, NTRK2, CXCL10, DDX3X, TRIM28, NUCB1, VIM, TIMP3, ANXA7, TGFB3, ANPEP, ODC1, STAT3, SERPINE1, CTSV, WT1, THBS1, COL4A1, HDLBP, HLA-A, CLIC1, HSPA4, LGALS3, CAPRIN1, MSLN, EZR, HSP90AB1, MBTPS1, MCL1, IGF1, ACTN4, HNRNPL, ITM2B, EGR1, MMP2, SUMO1, FHL2
Candidate Mus musculus genes, from OCR of the figure and alias matching: Eln, Pdia3, Ybx1, Nxf1, Txndc5, Eno1, Sumo3, Araf, Fgf1, Ntrk2, Cxcl10, Ddx3x, Trim28, Nucb1, Vim, Timp3, Anxa7, Tgfb3, Anpep, Scd2, Odc1, Stat3, Serpine1, Wt1, Thbs1, Col4a1, Hdlbp, Clic1, Hspa4, Lgals3, Caprin1, Msln, Ezr, Hsp90ab1, Mbtps1, Mcl1, Igf1, Actn4, Hnrnpl, Itm2b, Egr1, Mmp2, Sumo1, Fhl2

Caption: Network Analysis for EFEMP1 and WT1 was carried out using the RNA-seq FPKM>30 gene list (see Methods section). WT1 regulates many extracellular matrix genes, including MMP2 (matrix metalloproteinase-2) and CTGF (connective tissue growth factor). EFEMP1 directly interacts with ELASTIN, a component of elastic fibres in the ECM. TIMP3 (tissue inhibitor of metalloproteinase-3), which is activated by WT1 and interacts with EFEMP1 and was found to connect between the two networks.
Paper: A genome-wide association study identifies four novel susceptibility loci underlying inguinal hernia. Eric Jorgenson, et al. Nat Commun. 2015;6:10130. PMC4703831, F3
Pathway figure: Genome-wide association study identifies four novel susceptibility loci underlying inguinal hernia
